MNXR133970: reaction in the MetaNetX namespace

Reaction: succinyl-CoA (MNXM1104774) + glycine (MNXM29) = N-Succinyl-glycine (MNXM164974) + CoA (MNXM727276)
Not balanced or not checked.
EC numbers: 2.3.1

The same reaction in each source database:
- SABIO-RK 9757: Glycine + Succinyl-CoA = Coenzyme A + N-Succinyl-glycine
